Pathway figure: Simulation of biological processes mediated by deer antler extracellular vesicles promoting tissue repair through core pathways
Paper: Regulatory mechanisms of deer antler extracellular vesicles in multilevel tissue repair: a state-of-the-art review. Lei Yuan, et al. Front Pharmacol. 2026 Feb 19;17(NA). PMC12960187, F4
Candidate Homo sapiens genes, from OCR of the figure and alias matching: APC, CTNNB1, CYLD, CARMAL, SPATA2, OTULIN, STAR, SMAD2, SMAD3, SMAD4
Candidate Mus musculus genes, from OCR of the figure and alias matching: cy, Ty, Apc, Ctnnb1, Cyld, Spata2, Otulin, Star, Stat3, ras, Smad2, Smad3, Smad4, Mp

Caption: Simulation of biological processes mediated by deer antler extracellular vesicles promoting tissue repair through core pathways. (A) Modulating the Wnt/β-catenin signaling pathway to promote stem cell proliferation and differentiation. (B) Modulating the NF-κB signaling pathway to regulate immune inflammation. (C) Modulating the miR-21-5p/STAT3 signaling pathway to regulate immune suppression. (D) Modulating the TGF-β signaling pathway to promote functional homeostasis restoration during tissue regeneration
